# FatR regulon

Organism: Lactobacillus casei ATCC 334
Source: RegPrecise 3
Regulator type: Transcription factor
Regulation mode: repressor
Size: 2 genes in 1 operons
Method: comparative genomics reconstruction; positions are relative to the first gene's start codon

Regulated operons:
Operon fatR-cypB
  Site: GAATGAACGTTCATTC at -29 (score 6.4)
  fatR (LSEI_0061): Predicted transport transcriptional regulator FatR, TetR family
  cypB (LSEI_0060): Cytochrome P450 CYP102A3

Biological process: Toxic fatty acid stress response
Effector: Oleate; Gamma-linolenic acid; Linoleate; Phytanate
Regulator family: TetR
Regulator locus tag: LSEI_0061
Regulog: FatR - Lactobacillaceae
